lipopolysaccharide, E coli O55-B5
Ovis aries, Comparative Toxicogenomics Database, MeSH C482199

Lipopolysaccharide, E coli O55-B5 results in decreased expression of mRNA:
- BMP4, SHH (PMID 22693607)
- LY96, TLR4 (PMID 19503810)

Lipopolysaccharide, E coli O55-B5 results in decreased expression of protein:
- BMP4, FOXP3 (PMID 22693607)

Lipopolysaccharide, E coli O55-B5 affects the localization of protein:
- GJA1 (PMID 31154062)
- TJP1 (PMID 19503810)

Lipopolysaccharide, E coli O55-B5 results in increased expression of mRNA:
- ICAM1 (PMID 31154062)
- TLR4 (PMID 22693607)

Interactions in context:
- Betamethasone inhibits the reaction [lipopolysaccharide, E coli O55-B5 results in decreased expression of BMP4 protein] (PMID 22693607)
- Betamethasone inhibits the reaction [lipopolysaccharide, E coli O55-B5 results in decreased expression of SHH mRNA] (PMID 22693607)

Effects on cell and tissue processes:
- lipopolysaccharide, E coli O55-B5 results in decreased gap junction channel activity, in Corpus Luteum, Microvessels, Endothelial Cells, Cell Line, Transformed (PMID 31154062)
- lipopolysaccharide, E coli O55-B5 results in decreased tube formation, in Corpus Luteum, Microvessels, Endothelial Cells, Cell Line, Transformed (PMID 31154062)
